RHD (Homo sapiens): relations recorded in Comparative Toxicogenomics Database
Gene-to-gene relations here were derived automatically, often by joining two papers through a shared chemical. They need not mean that one gene acts on the other.

RHD is affected by CGP 52608 [PMID 28238834]; S-(1,2-dichlorovinyl)-L-cysteine [PMID 35811015]; amphotericin B [PMID 28534445]; lipopolysaccharide [PMID 35811015].
RHD is in a complex with RORA.